MNXR179173: aminopeptidase (ala-gly)

Reaction: L-alanine (MNXM1105732) + glycine (MNXM29) = L-ala-gly (MNXM527713) + H2O (WATER)
Not balanced or not checked.
Compounds:
- L-alanine (MNXM1105732; chebi:57972), C3H7NO2, charge 0, SMILES C[C@H]([NH3+])C(=O)[O-]
- glycine (MNXM29; chebi:57305), C2H5NO2, charge 0, SMILES [NH3+]CC(=O)[O-]
- L-ala-gly (MNXM527713; seedM:cpd29694)
- H2O (WATER; mnx:WATER), H2O, charge 0, SMILES [H]O[H]

The same reaction in each source database:
- ModelSEED rxn30238 (aminopeptidase (ala-gly); AMPEPAG): H2O + L-ala-gly = Glycine + L-Alanine
